Syt3 (MGI:MGI:99665)
Organism: Mus musculus
Type: Gene Ontology causal activity model

Annotated activities:
- Syt3 has protein binding; input Wnk1 [PMID 15350218]